# MYOCD
Organism: Homo sapiens
Identifier: Q8IZQ8
Protein name: Myocardin

Regulation collected from pathway and interaction resources:
- GSK3B (Glycogen synthase kinase-3 beta) inhibits MYOCD [HPRD, HPRD-phos, PhosphoPoint, PhosphoSite, SIGNOR, iPTMnet; PMID 16141410]
- PRKCA (Protein kinase C alpha type) inhibits MYOCD [SIGNOR; PMID 26206583]
- Signalling regulators without a cited paper, each inhibits MYOCD: HEY2 [Wang]
- Signalling regulators without a cited paper, each activates MYOCD: MAP2K1 [Wang]
- Signalling regulators without a cited paper, each acts on MYOCD: MAPK1 [iPTMnet]
- KLF4 (Krueppel-like factor 4) represses transcription of MYOCD [ExTRI, NTNU.Curated; PMID 15623517, 23702880, 23967268, 24060351]
- NKX2-5 (Homeobox protein Nkx-2.5) induces transcription of MYOCD [ExTRI, NTNU.Curated; PMID 14645532, 15169892, 21402709, 24133205]
- FOXO3 (Forkhead box protein O3) represses transcription of MYOCD [ExTRI, GEREDB, NTNU.Curated, TRRUST, DoRothEA confidence D; PMID 18772130, 23554919]
- MEF2A (Myocyte-specific enhancer factor 2A) induces transcription of MYOCD [ExTRI, NTNU.Curated; PMID 17021041, 17940050]
- NFKB1 complex represses transcription of MYOCD [ExTRI, NTNU.Curated; PMID 18296632, 23702880]
- NFKB1+NFKB2 complex represses transcription of MYOCD [ExTRI, NTNU.Curated; PMID 18296632, 23702880]
- NFKB1+REL complex represses transcription of MYOCD [ExTRI, NTNU.Curated; PMID 18296632, 23702880]
- NFKB1+RELA complex represses transcription of MYOCD [ExTRI, NTNU.Curated; PMID 18296632, 23702880]
- NFKB1+RELB complex represses transcription of MYOCD [ExTRI, NTNU.Curated; PMID 18296632, 23702880]
- NFKB2 complex represses transcription of MYOCD [ExTRI, NTNU.Curated; PMID 18296632, 23702880]
- NFKB2+REL complex represses transcription of MYOCD [ExTRI, NTNU.Curated; PMID 18296632, 23702880]
- NFKB2+RELA complex represses transcription of MYOCD [ExTRI, NTNU.Curated; PMID 18296632, 23702880]
- NFKB2+RELB complex represses transcription of MYOCD [ExTRI, NTNU.Curated; PMID 18296632, 23702880]
- REL complex represses transcription of MYOCD [ExTRI, NTNU.Curated; PMID 18296632, 23702880]
- RELA complex represses transcription of MYOCD [ExTRI, NTNU.Curated; PMID 18296632, 23702880]
- RELA+RELB complex represses transcription of MYOCD [ExTRI, NTNU.Curated; PMID 18296632, 23702880]
- RELB complex represses transcription of MYOCD [ExTRI, NTNU.Curated; PMID 18296632, 23702880]
- REL+RELA complex represses transcription of MYOCD [ExTRI, NTNU.Curated; PMID 18296632, 23702880]
- REL+RELB complex represses transcription of MYOCD [ExTRI, NTNU.Curated; PMID 18296632, 23702880]
- ELK1 (ETS domain-containing protein Elk-1) represses transcription of MYOCD [ExTRI, NTNU.Curated; PMID 16260603]
- KLF5 (Krueppel-like factor 5) represses transcription of MYOCD [ExTRI, NTNU.Curated; PMID 24060351]
- MECP2 (Methyl-CpG-binding protein 2) represses transcription of MYOCD [GOA; PMID 25722434]
- MYOCD (Myocardin) induces transcription of MYOCD [NTNU.Curated; PMID 17021041]
- RELA (Transcription factor p65) represses transcription of MYOCD [ExTRI, NTNU.Curated; PMID 18296632]
- SIRT1 (NAD-dependent protein deacetylase sirtuin-1) induces transcription of MYOCD [GOA; PMID 25526086]
- SMAD2 (SMAD family member 2) represses transcription of MYOCD [ExTRI, NTNU.Curated; PMID 21402709]
- SMAD3 (SMAD family member 3) represses transcription of MYOCD [ExTRI, NTNU.Curated; PMID 21402709]
- SOX9 (Transcription factor SOX-9) induces transcription of MYOCD [ExTRI, NTNU.Curated; PMID 23671695]
- Phosphorylation at Ser451 by GSK3B [HPRD, KEA, SIGNOR; PMID 16141410]
- Phosphorylation at Ser455 by GSK3B [HPRD, KEA, SIGNOR; PMID 16141410]
- Phosphorylation at Ser459 by GSK3B [HPRD, KEA, SIGNOR; PMID 16141410]
- Phosphorylation at Ser463 by GSK3B [SIGNOR; PMID 16141410]
- Phosphorylation at Ser626 by GSK3B [HPRD, KEA, SIGNOR; PMID 16141410]
- Phosphorylation at Ser630 by GSK3B [HPRD, KEA, SIGNOR; PMID 16141410]
- Phosphorylation at Ser634 by GSK3B [HPRD, KEA, SIGNOR; PMID 16141410]
- Phosphorylation at Ser638 by GSK3B [SIGNOR; PMID 16141410]

Intercellular roles and location: intracellular